EC 4.6.1.1: adenylate cyclase (BRENDA) (part 5 of 25)
Reaction: ATP = 3',5'-cyclic AMP + diphosphate

Substrates and products:
- class IV adenylyl cyclase also functions as guanylyl cyclase; Yersinia pestis [Gallagher 2011]
- development of a method for fluorimetric assay for real-time monitoring of adenylyl cyclase activity based on terbium norfloxacin, evaluation, application of radioactively labeled substrate, such as [a-32P]ATP, or fluorescently labeled antibodies, overview; Bacillus anthracis [Spangler 2008]
- optimization of a radioimmunoassay method for cAMP, with markedly improved speed and reduced cost without sacrificing sensitivity, and also adaptable to analysis of cGMP. Development of a simple, reproducible, and inexpensive method to make the radiomarker used for the radioimmunoassay, overview; Homo sapiens [Brown 2009]
- structure-function relationship, overview; Escherichia coli [Linder 2008]
- 2 GTP -> c-diGMP + 2 diphosphate; Caulobacter vibrioides [Sinha 2007]
- adenyloimidodiphosphate -> ?; Glutamicibacter nicotianae [Takai 1974]
- adenylomethyloendiphosphate -> ?; Glutamicibacter nicotianae [Takai 1974]
- ATP -> 3',5'-cAMP + diphosphate; Bordetella pertussis, Medicago sativa, Bos taurus, Alternaria solani, Paramecium tetraurelia, Escherichia coli, Glutamicibacter nicotianae, squirrel, Trypanosoma brucei, Bombyx mori, Cavia porcellus, Alcaligenes faecalis, Micrococcus luteus, Arthrobacter globiformis, Pectobacterium carotovorum, Nocardia erythropolis, Rhodococcus equi, Arthrobacter citreus, Micrococcus flavus, Bacillus anthracis, Homo sapiens, Synechocystis sp. PCC 6803, Synechocystis sp., Ruditapes philippinarum, Pseudomonas aeruginosa, Rattus norvegicus, Strongylocentrotus purpuratus, Dictyostelium discoideum, synthetic construct, Cricetulus griseus, Mus musculus, Arthrospira platensis, Yersinia enterocolitica, Mycobacterium tuberculosis, Nostoc sp. PCC 7120 = FACHB-418, Mycobacterium tuberculosis H37Rv, Anabaena sp., Mus musculus C57/B6, Nostoc punctiforme, Canis lupus familiaris, Apis mellifera, Mus musculus C57BL/6, Paramecium sp., Mus musculus C57/BL6J, Sinorhizobium meliloti, Turneriella parva, Turneriella parva DSM 21527 [Masure 1989, Rogel 1988, Carricarte 1988, Ladant 1986, Kessin 1986, Shattuck 1985, Jayaswal 1985, Yeager 1985, Schultz 1983, Yang 1983, De Vries 1982, Janecek 1980, Martin 1978, Morishima 1978, Asbury 1978, Herman 1976, Tao 1974, Drummond 1974, Takai 1974, Gentile 1990, Tang 1991, Ide 1971, Gupta 2006, Jaleel 2004, Masuda 2004]
- ATP -> 3',5'-cAMP + diphosphate; further papers [Masuda 2005, Valbonesi 2004, Yahr 1998, Yoshimura 2006, Beltran 2007, Hammer 2006, Alvarez-Curto 2007, Diel 2008, Sayner 2006, Kolachala 2006, Strait 2007, Baudouin-Legros 2008, Linder 2006, Xie 2006, Beazely 2006, Linder 2007, Shenoy 2006, Nlend 2007, Ortiz-Capisano 2007a, Ortiz-Capisano 2007b, Chapman 2007, Gao 2007, Willoughby 2006, Schmid 2007, Findeisen 2007]
- ATP -> 3',5'-cAMP + diphosphate; further papers [Wachten 2006, Rottlaender 2007, Mattick 2007, Watts 2007, Goettle 2007, Lastro 2006, Antoni 2006, Willoughby 2007, Kim 2006, Sinha 2007, Cooper 2006, Penzkofer 2015]
- ATP -> 3',5'-cAMP + diphosphate (ACA, cAMP signalling is essential for aggregation and development of the amoebae upon starvation); Dictyostelium discoideum [Linder 2006]
- ATP -> 3',5'-cAMP + diphosphate (ATP substrate affinity is low); Mycobacterium tuberculosis, Mycobacterium tuberculosis H37Rv [Abdel Motaal 2006]
- ATP -> 3',5'-cAMP + diphosphate (Rv1900, C-terminal CHD can use both ATP and GTP as substrate but has a 14fold preference for ATP); Mycobacterium tuberculosis [Sinha 2007]
- ATP -> 3',5'-cAMP + diphosphate (cAMP is required for expression of the secretion system by which virulence factors are translocated to the host cell); Pseudomonas aeruginosa [Linder 2006]
- ATP -> 3',5'-cAMP + diphosphate (cAMP synthesis by the AC6 isoform is not tightly coupled to cAMP hydrolysis, whereas for the other AC isoforms cAMP synthesis and hydrolysis are much more tightly linked); Rattus norvegicus [Gros 2006]
- ATP -> 3',5'-cAMP + diphosphate (catalytic heterodimer VC1-IIC2); Rattus norvegicus, Canis lupus familiaris [Mou 2006]
- ATP -> 3',5'-cAMP + diphosphate (in CyaB1 only GAFB binds cAMP); Nostoc sp. PCC 7120 = FACHB-418 [Linder 2006]
- ATP -> 3',5'-cAMP + diphosphate (in CyaB2 both GAFA and GAFB are cAMP receptors); Nostoc sp. PCC 7120 = FACHB-418 [Linder 2006]
- ATP -> 3',5'-cAMP + diphosphate (photoavoidance is triggered by cAMP formed by a blue-light activated class IIIb AC); Euglena gracilis [Linder 2006]
- ATP -> 3',5'-cAMP + diphosphate (stable co-expression of AC2 with h5-HT6 receptor in CHODUKX cell line displays dose-dependent cAMP accumulation following agonist treatment); Rattus norvegicus [Nawoschik 2007]
- ATP -> 3',5'-cyclic AMP + diphosphate; Phycomyces blakesleeanus, Gallus gallus, Sus scrofa, Saccharomyces cerevisiae, Spodoptera frugiperda [Cohen 1980, Gidwitz 1980, Forsyth 1978, Varimo 1976, Kawabe 1996]
- ATP -> 3',5'-cyclic AMP + diphosphate (adenylyl cyclase activity results from the point mutations E497K/C566D in guanylyl cyclase); Catenaria anguillulae, Catenaria anguillulae PL171 [Scheib 2018]
- ATP -> 3',5'-cyclic AMP + diphosphate (adenylyl cyclase also displays ion channel properties); Paramecium tetraurelia, Tetrahymena pyriformis, Plasmodium falciparum [Weber 2003]
- ATP -> 3',5'-cyclic-AMP + diphosphate; Rattus norvegicus, Mus musculus, Mus musculus C57BL/6, Homo sapiens, Candida albicans, Drosophila melanogaster, Bordetella pertussis, Sordaria macrospora, Oryctolagus cuniculus, Bordetella sp., Mus musculus C57/BL6J, Euglena gracilis, Solanum tuberosum, Nicotiana tabacum, Medicago sativa, Bryum argenteum, Plasmodium falciparum, Plasmodium berghei, Plasmodium yoelii, Periplaneta americana, Tetrahymena pyriformis, Apis mellifera, Beggiatoa sp., Yersinia pestis, Pseudomonas aeruginosa, Pseudomonas aeruginosa PAK [Li 2008, Lee 2009, Bosier 2009, Slotkin 2008, Ichikawa 2009, Xu 2008, Kloster 2008, Ueno 2008, Ohnishi 2008, Kamerewerd 2008, Paccani 2008, Lai 2008, Okumura 2008, Younes 2008, Hallows 2009, Tovey 2008, Ramos 2008, Kamanova 2008, Jackson 2009, Ueda 2008, Shan 2008, Donati 2008, Wang 2008, Zhang 2008, Moulder 2008]
- ATP -> 3',5'-cyclic-AMP + diphosphate; further papers [Iwasato 2008, Davis-Taber 2008, Gao 2008b, Lomovatskaya 2008, Bailey 2008, Cheung 2009, Martin 2009, Mostany 2008, Dwivedi 2008, Farrell 2008b, Ono 2008, Koshimizu 2010, Mou 2009, Bennun 2010, Mann 2009, Oener 2010, Macdougall 2009, Goettle 2009, Mato 2010, Rotte 2009, Hasanuzzaman 2010, Derkach 2010, Fuss 2010, Stierl 2011, Gallagher 2011]
- ATP -> 3',5'-cyclic-AMP + diphosphate; further papers [Geduhn 2011, Fulcher 2010, Gao 2011, Erdorf 2011]
- ATP -> 3',5'-cyclic-AMP + diphosphate (S103 is important for substrate binding docking to the gamma-phosphate group of ATP); Escherichia coli [Linder 2008]
- ATP -> 3',5'-cyclic-AMP + diphosphate (the C1 and C2 domains form a single ATP-binding at their interface); Mammalia, Mus musculus [Sadana 2009]

References:
[Masure 1989] Masure, H.R.; Storm, D.R. Characterization of the bacterial cell associated calmodulin-sensitive adenylate cyclase from Bordetella pertussis (1989), Biochemistry, 28, 438-442.
[Rogel 1988] Rogel, A.; Farfel, Z.; Goldschmidt, S.; Shiloach, J.; Hanski, E. Bordetella pertussis adenylate cyclase. Identification of multiple forms of the enzyme by antibodies (1988), J. Biol. Chem., 263, 13310-13316.
[Carricarte 1988] Carricarte, V.C.; Bianchini, G.M.; Muschietti, J.P.; Tellez-Inon, M.T.; Perticari, A.; Torres, N.; Flawia, M.M. Adenylate cyclase activity in a higher plant, alfalfa (Medicago sativa) (1988), Biochem. J., 249, 807-811.
[Ladant 1986] Ladant, D.; Brezin, C.; Alonso, J.M.; Crenon, I.; Guiso, N. Bordetella pertussis adenylate cyclase. Purification, characterization, and radioimmunoassay (1986), J. Biol. Chem., 261, 16264-16269.
[Kessin 1986] Kessin, R.H.; Franke, J. Secreted adenylate cyclase of Bordetella pertussis: calmodulin requirements and partial purification of two forms (1986), J. Bacteriol., 166, 290-296.
[Shattuck 1985] Shattuck, R.L.; Oldenburg, D.J.; Storm, D.R. Purification and characterization of a calmodulin-sensitive adenylate cyclase from Bordetella pertussis (1985), Biochemistry, 24, 6356-6362.
[Jayaswal 1985] Jayaswal, R.K.; Bressan, R.A.; Handa, A.K. Adenylate cyclase form the phytopathogenic fungus Alternaria solani (1985), FEMS Microbiol. Lett., 27, 313-318.
[Yeager 1985] Yeager, R.E.; Heideman, W.; Rosenberg, G.B.; Storm, D.R. Purification of the calmodulin-sensitive adenylate cyclase from bovine cerebral cortex (1985), Biochemistry, 24, 3776-3783.
[Schultz 1983] Schultz, J.E.; Klumpp, S. Adenylate cyclase in cilia from Paramecium (1983), FEBS Lett., 154, 347-350.
[Yang 1983] Yang, J.K.; Epstein, W. Purification and characterization of adenylate cyclase from Escherichia coli K12 (1983), J. Biol. Chem., 258, 3750-3758.
[De Vries 1982] De Vries, G.W.; Ferrendelli, J.A. Characterization and localization of adenylate and guanylate cyclases (1982), Methods Enzymol., 81, 517-522.
[Janecek 1980] Janecek, J.; Naprstek, J.; Dobrova, Z.; Jiresova, M.; Spizek, J. Characterization of adenylate cyclase from Escherichia coli (1980), Folia Microbiol. (Praha), 25, 361-368.
[Cohen 1980] Cohen, R.J.; Ness, J.L.; Whiddon, S.M. Adenylate cyclase from Phycomyces sporangiophore (1980), Phytochemistry, 19, 1913-1918.
[Gidwitz 1980] Gidwitz, S.; Toscano, W.A.; Toscano, D.G.; Weber, M.J.; Storm, D.R. A comparison between adenylate cyclase solubilized from normal and Rous sarcoma virus-transformed chicken embryo fibroblasts (1980), Biochim. Biophys. Acta, 627, 1-16.
[Martin 1978] Martin, B.R.; Voorheis, H.P.; Kenedy, E.L. Adenylate cyclase in bloodstream forms of Trypanosoma (Trypanozoon) brucei sp. (1978), Biochem. J., 175, 207-212.
[Morishima 1978] Morishima, I. Adenylate cyclase in silkworm. Properties of the enzyme in pupal fat body (1978), J. Biochem., 84, 1495-1500.
[Asbury 1978] Asbury, R.F.; Cook, G.H.; Wolff, J. Soluble adenylate cyclase from thyroid membranes (1978), J. Biol. Chem., 253, 5286-5292.
[Forsyth 1978] Forsyth, G.W.; Hamilton, D.L.; Goertz, K.E.; Oliphant, L.W. Some comparative properties and localization of porcine jejunal adenylate cyclase (1978), Can. J. Biochem., 56, 280-286.
[Varimo 1976] Varimo, K.; Londesborough, J. Solubilization and other studies on adenylate cyclase of baker s yeast (1976), Biochem. J., 159, 363-370.
[Herman 1976] Herman, C.A.; Zahler, W.L.; Doak, G.A.; Campbell, B.J. Bull sperm adenylate cyclase: localization and partial characterization (1976), Arch. Biochem. Biophys., 177, 622-629.
[Tao 1974] Tao, M. Preparation and properties of adenylate cyclase from Escherichia coli (1974), Methods Enzymol., 38C, 155-160.
[Drummond 1974] Drummond, G.I.; Severson, D.L. Preparation and characterization of adenylate cyclase from heart and skeletal muscle (1974), Methods Enzymol., 38C, 143-149.
[Takai 1974] Takai, K.; Kurashina, Y.; Suzuki-Hori, C.; Okamoto, H.; Hayaishi, O. Adenylate cyclase from Brevibacterium liquefaciens. I. Purification, crystallization, and some properties (1974), J. Biol. Chem., 249, 1965-1972.
[Gentile 1990] Gentile, F.; Knipling, L.G.; Sackett, D.L.; Wolff, J. Invasive adenylyl cyclase of Bordetella pertussis. Physical, catalytic, and toxic properties (1990), J. Biol. Chem., 265, 10686-10692.
[Tang 1991] Tang, W.J.; Krupinski, J.; Gilman, A.G. Expression and characterization of calmodulin-activated (type I) adenylylcyclase (1991), J. Biol. Chem., 266, 8595-8603.
[Kawabe 1996] Kawabe, J.I.; Toya, Y.; Schencke, C.; Oka, N.; Ebina, T.; Ishikawa, Y. Soluble adenylyl cyclase from Spodoptera frugiperda (Sf9) cells. Purification and biochemical characterization (1996), J. Biol. Chem., 271, 20132-20137.
[Ide 1971] Ide, M. Adenyl cyclase of bacteria (1971), Arch. Biochem. Biophys., 144, 262-268.
[Weber 2003] Weber, J.H.; Vishnyakov, A.; Hambach, K.; Schultz, A.; Schultz, J.E.; Linder, J.U. Adenylyl cyclases from Plasmodium, Paramecium and Tetrahymena are novel ion channel/enzyme fusion proteins (2003), Cell. Signal., 16, 115-125.
[Gupta 2006] Gupta, M.; Alam, S.; Bhatnagar, R. Kinetic characterization and ligand binding studies of His351 mutants of Bacillus anthracis adenylate cyclase (2006), Arch. Biochem. Biophys., 446, 28-34.
[Jaleel 2004] Jaleel, M.; Shenoy, A.R.; Visweswariah, S.S. Tyrphostins Are Inhibitors of Guanylyl and Adenylyl Cyclases (2004), Biochemistry, 43, 8247-8255.
[Masuda 2004] Masuda, S.; Ono, T.a. Biochemical characterization of the major adenylyl cyclase, Cya1, in the cyanobacterium Synechocystis sp. PCC 6803 (2004), FEBS Lett., 577, 255-258.
[Masuda 2005] Masuda, S.; Ono, T.a. Adenylyl cyclase activity of Cya1 from the cyanobacterium Synechocystis sp. strain PCC 6803 is inhibited by bicarbonate (2005), J. Bacteriol., 187, 5032-5035.
[Valbonesi 2004] Valbonesi, P.; Caselli, F.; Capuzzo, A.; Fabbri, E. Modulation of adenyl cyclase activity in the gills of Tapes philippinarum (2004), J. Exp. Zool. A, 301, 952-960.
[Yahr 1998] Yahr, T.L.; Vallis, A.J.; Hancock, M.K.; Barbieri, J.T.; Frank, D.W. ExoY, an adenylate cyclase secreted by the Pseudomonas aeruginosa type III system (1998), Proc. Natl. Acad. Sci. USA, 95, 13899-13904.
[Yoshimura 2006] Yoshimura, M.; Pearson, S.; Kadota, Y.; Gonzalez, C.E. Identification of ethanol responsive domains of adenylyl cyclase (2006), Alcohol. Clin. Exp. Res., 30, 1824-1832.
[Beltran 2007] Beltran, C.; Vacquier, V.D.; Moy, G.; Chen, Y.; Buck, J.; Levin, L.R.; Darszon, A. Particulate and soluble adenylyl cyclases participate in the sperm acrosome reaction (2007), Biochem. Biophys. Res. Commun., 358, 1128-1135.
[Hammer 2006] Hammer, A.; Hodgson, D.R.; Cann, M.J. Regulation of prokaryotic adenylyl cyclases by CO2 (2006), Biochem. J., 396, 215-218.
[Alvarez-Curto 2007] Alvarez-Curto, E.; Weening, K.E.; Schaap, P. Pharmacological profiling of the Dictyostelium adenylate cyclases ACA, ACB and ACG (2007), Biochem. J., 401, 309-316.
[Diel 2008] Diel, S.; Beyermann, M.; Navarro Llorens, J.M.; Wittig, B.; Kleuss, C. Two Interaction Sites on Mammalian Adenylyl Cyclase Type I and II: modulation by calmodulin and Gbetagamma (2008), Biochem. J., 411, 449-456.
[Sayner 2006] Sayner, S.; Stevens, T. Soluble adenylate cyclase reveals the significance of compartmentalized cAMP on endothelial cell barrier function (2006), Biochem. Soc. Trans., 34, 492-494.
[Kolachala 2006] Kolachala, V.L.; Obertone, T.S.; Wang, L.; Merlin, D.; Sitaraman, S.V. Adenosine 2b receptor (A2bR) signals through adenylate cyclase (AC) 6 isoform in the intestinal epithelial cells (2006), Biochim. Biophys. Acta, 1760, 1102-1108.
[Strait 2007] Strait, K.A.; Stricklett, P.K.; Kohan, D.E. Altered collecting duct adenylyl cyclase content in collecting duct endothelin-1 knockout mice (2007), BMC Nephrol., 8, 8.
[Baudouin-Legros 2008] Baudouin-Legros, M.; Hamdaoui, N.; Borot, F.; Fritsch, J.; Ollero, M.; Planelles, G.; Edelman, A. Control of Basal CFTR Gene Expression by Bicarbonate-Sensitive Adenylyl Cyclase in Human Pulmonary Cells (2008), Cell. Physiol. Biochem., 21, 75-86.
[Linder 2006] Linder, J.U. Class III adenylyl cyclases: molecular mechanisms of catalysis and regulation (2006), Cell. Mol. Life Sci., 63, 1736-1751.
[Gros 2006] Gros, R.; Ding, Q.; Chorazyczewski, J.; Pickering, J.G.; Limbird, L.E.; Feldman, R.D. Adenylyl cyclase isoform-selective regulation of vascular smooth muscle proliferation and cytoskeletal reorganization (2006), Circ. Res., 99, 845-852.
[Xie 2006] Xie, F.; Garcia, M.A.; Carlson, A.E.; Schuh, S.M.; Babcock, D.F.; Jaiswal, B.S.; Gossen, J.A.; Esposito, G.; van Duin, M.; Conti, M. Soluble adenylyl cyclase (sAC) is indispensable for sperm function and fertilization (2006), Dev. Biol., 296, 353-362.
[Beazely 2006] Beazely, M.A.; Watts, V.J. Regulatory properties of adenylate cyclases type 5 and 6: A progress report (2006), Eur. J. Pharmacol., 535, 1-12.
[Abdel Motaal 2006] Abdel Motaal, A.; Tews, I.; Schultz, J.E.; Linder, J.U. Fatty acid regulation of adenylyl cyclase Rv2212 from Mycobacterium tuberculosis H37Rv (2006), FEBS J., 273, 4219-4228.
[Linder 2007] Linder, J.U.; Bruder, S.; Schultz, A.; Schultz, J.E. Changes in purine specificity in tandem GAF chimeras from cyanobacterial cyaB1 adenylate cyclase and rat phosphodiesterase 2 (2007), FEBS J., 274, 1514-1523.
[Shenoy 2006] Shenoy, A.R.; Visweswariah, S.S. Mycobacterial adenylyl cyclases: biochemical diversity and structural plasticity (2006), FEBS Lett., 580, 3344-3352.
[Nlend 2007] Nlend, M.C.; Schmid, A.; Sutto, Z.; Ransford, G.A.; Conner, G.E.; Fregien, N.; Salathe, M. Calcium-mediated, purinergic stimulation and polarized localization of calcium-sensitive adenylyl cyclase isoforms in human airway epithelia (2007), FEBS Lett., 581, 3241-3246.
[Ortiz-Capisano 2007a] Ortiz-Capisano, M.C.; Ortiz, P.A.; Harding, P.; Garvin, J.L.; Beierwaltes, W.H. Decreased intracellular calcium stimulates renin release via calcium-inhibitable adenylyl cyclase (2007), Hypertension, 49, 162-169.
[Ortiz-Capisano 2007b] Ortiz-Capisano, M.C.; Ortiz, P.A.; Harding, P.; Garvin, J.L.; Beierwaltes, W.H. Adenylyl cyclase isoform v mediates renin release from juxtaglomerular cells (2007), Hypertension, 49, 618-624.
[Chapman 2007] Chapman, K.E.; Duggan, P.S.; Billington, N.A.; Adams, D.G. Mutation at different sites in the Nostoc punctiforme cyaC gene, encoding the multiple domain enzyme adenylate cyclase, results in different levels of infection of the host plant Blasia pusilla (2007), J. Bacteriol., 190, 1843-1847.
[Gao 2007] Gao, X.; Sadana, R.; Dessauer, C.W.; Patel, T.B. Conditional stimulation of type V and VI adenylyl cyclases by G protein betagamma subunits (2007), J. Biol. Chem., 282, 294-302.
[Willoughby 2006] Willoughby, D.; Cooper, D.M. Ca2+ stimulation of adenylyl cyclase generates dynamic oscillations in cyclic AMP (2006), J. Cell Sci., 119, 828-836.
[Schmid 2007] Schmid, A.; Sutto, Z.; Nlend, M.C.; Horvath, G.; Schmid, N.; Buck, J.; Levin, L.R.; Conner, G.E.; Fregien, N.; Salathe, M. Soluble adenylyl cyclase is localized to cilia and contributes to ciliary beat frequency regulation via production of cAMP (2007), J. Gen. Physiol., 130, 99-109.
[Findeisen 2007] Findeisen, F.; Linder, J.U.; Schultz, A.; Schultz, J.E.; Bruegger, B.; Wieland, F.; Sinning, I.; Tews, I. The structure of the regulatory domain of the adenylyl cyclase Rv1264 from Mycobacterium tuberculosis with bound oleic acid (2007), J. Mol. Biol., 369, 1282-1295.
[Wachten 2006] Wachten, S.; Schlenstedt, J.; Gauss, R.; Baumann, A. Molecular identification and functional characterization of an adenylyl cyclase from the honeybee (2006), J. Neurochem., 96, 1580-1590.
[Rottlaender 2007] Rottlaender, D.; Matthes, J.; Vatner, S.F.; Seifert, R.; Herzig, S. Functional adenylyl cyclase inhibition in murine cardiomyocytes by 2(3)-O-(N-methylanthraniloyl)-guanosine 5-[gamma-thio]triphosphate (2007), J. Pharmacol. Exp. Ther., 321, 608-615.
[Nawoschik 2007] Nawoschik, S.P.; Olsen, M.; Smith, D.L.; Khawaja, X. Stable expression of adenylyl cyclase 2 leads to the functional rescue of human 5-HT6 receptor in a CHODUKX cell line (2007), J. Pharmacol. Toxicol. Methods, 55, 323-331.
[Mattick 2007] Mattick, P.; Parrington, J.; Odia, E.; Simpson, A.; Collins, T.; Terrar, D. Ca2+-stimulated adenylyl cyclase isoform AC1 is preferentially expressed in guinea-pig sino-atrial node cells and modulates the I(f) pacemaker current (2007), J. Physiol., 582, 1195-1203.
[Watts 2007] Watts, V.J. Adenylyl cyclase isoforms as novel therapeutic targets: an exciting example of excitotoxicity neuroprotection (2007), Mol. Interv., 7, 70-73.
[Mou 2006] Mou, T.C.; Gille, A.; Suryanarayana, S.; Richter, M.; Seifert, R.; Sprang, S.R. Broad specificity of mammalian adenylyl cyclase for interaction with 2,3-substituted purine- and pyrimidine nucleotide inhibitors (2006), Mol. Pharmacol., 70, 878-886.
[Goettle 2007] Goettle, M.; Dove, S.; Steindel, P.; Shen, Y.; Tang, W.J.; Geduhn, J.; Koenig, B.; Seifert, R. Molecular analysis of the interaction of Bordetella pertussis adenylyl cyclase with fluorescent nucleotides (2007), Mol. Pharmacol., 72, 526-535.
[Lastro 2006] Lastro, M.; Collins, S.; Currie, W.B. Adenylyl cyclases in oocyte maturation: a characterization of AC isoforms in bovine cumulus cells (2006), Mol. Reprod. Dev., 73, 1202-1210.
[Antoni 2006] Antoni, F.A.; Wiegand, U.K.; Black, J.; Simpson, J. Cellular localisation of adenylyl cyclase: a post-genome perspective (2006), Neurochem. Res., 31, 287-295.
[Willoughby 2007] Willoughby, D.; Cooper, D.M. Organization and Ca2+ regulation of adenylyl cyclases in cAMP microdomains (2007), Physiol. Rev., 87, 965-1010.
[Kim 2006] Kim, K.S.; Lee, K.W.; Lee, K.W.; Im, J.Y.; Yoo, J.Y.; Kim, S.W.; Lee, J.K.; Nestler, E.J.; Han, P.L. Adenylyl cyclase type 5 (AC5) is an essential mediator of morphine action (2006), Proc. Natl. Acad. Sci. USA, 103, 3908-3913.
[Sinha 2007] Sinha, S.C.; Sprang, S.R. Structure, mechanism, regulation and evolution of class III nucleotidyl cyclases (2007), Rev. Physiol. Biochem. Pharmacol., 157, 105-140.
[Cooper 2006] Cooper, D.M.; Crossthwaite, A.J. Higher-order organization and regulation of adenylyl cyclases (2006), Trends Pharmacol. Sci., 27, 426-431.
[Li 2008] Li, Y.; Descorbeth, M.; Anand-Srivastava, M.B. Role of oxidative stress in high glucose-induced decreased expression of Gialpha proteins and adenylyl cyclase signaling in vascular smooth muscle cells (2008), Am. J. Physiol. Heart Circ. Physiol., 294, H2845-H2854.
[Spangler 2008] Spangler, C.M.; Spangler, C.; Goettle, M.; Shen, Y.; Tang, W.J.; Seifert, R.; Schaeferling, M. A fluorimetric assay for real-time monitoring of adenylyl cyclase activity based on terbium norfloxacin (2008), Anal. Biochem., 381, 86-93.
[Lee 2009] Lee, C.B.; Koh, H.C. Modification of the cardiovascular response of posterior hypothalamic adenosine A(2A) receptor stimulation by adenylate cyclase and KATP channel blockade in anesthetized rats (2009), Auton. Neurosci., 146, 70-75.
[Linder 2008] Linder, J.U. Structure-function relationships in Escherichia coli adenylate cyclase (2008), Biochem. J., 415, 449-454.
[Bosier 2009] Bosier, B.; Hermans, E.; Lambert, D.M. Concomitant activation of adenylyl cyclase suppresses the opposite influences of CB(1) cannabinoid receptor agonists on tyrosine hydroxylase expression (2009), Biochem. Pharmacol., 77, 216-227.
[Slotkin 2008] Slotkin, T.A.; Ryde, I.T.; Mackillop, E.A.; Bodwell, B.E.; Seidler, F.J. Adolescent nicotine administration changes the responses to nicotine given subsequently in adulthood: adenylyl cyclase cell signaling in brain regions during nicotine administration and withdrawal, and lasting effects (2008), Brain Res. Bull., 76, 522-530.
[Ichikawa 2009] Ichikawa, S.; Koller, D.L.; Curry, L.R.; Lai, D.; Xuei, X.; Edenberg, H.J.; Hui, S.L.; Peacock, M.; Foroud, T.; Econs, M.J. Association of adenylate cyclase 10 (ADCY10) polymorphisms and bone mineral density in healthy adults (2009), Calcif. Tissue Int., 84, 97-102.
[Xu 2008] Xu, X.L.; Lee, R.T.; Fang, H.M.; Wang, Y.M.; Li, R.; Zou, H.; Zhu, Y.; Wang, Y. Bacterial peptidoglycan triggers Candida albicans hyphal growth by directly activating the adenylyl cyclase Cyr1p (2008), Cell Host Microbe, 4, 28-39.
[Kloster 2008] Kloster, M.M.; Hafte, T.T.; Moltzau, L.R.; Naderi, E.H.; Dahle, M.K.; Skalhegg, B.S.; Gaudernack, G.; Levy, F.O.; Naderi, S.; Blomhoff, H.K. EBV infection renders B cells resistant to growth inhibition via adenylyl cyclase (2008), Cell. Signal., 20, 1169-1178.
[Ueno 2008] Ueno, K.; Kidokoro, Y. Adenylyl cyclase encoded by AC78C participates in sugar perception in Drosophila melanogaster (2008), Eur. J. Neurosci., 28, 1956-1966.
[Ohnishi 2008] Ohnishi, H.; Miyake, M.; Kamitani, S.; Horiguchi, Y. The morphological changes in cultured cells caused by Bordetella pertussis adenylate cyclase toxin (2008), FEMS Microbiol. Lett., 279, 174-179.
[Kamerewerd 2008] Kamerewerd, J.; Jansson, M.; Nowrousian, M.; Poeggeler, S.; Kueck, U. Three alpha-subunits of heterotrimeric G proteins and an adenylyl cyclase have distinct roles in fruiting body development in the homothallic fungus Sordaria macrospora (2008), Genetics, 180, 191-206.
[Paccani 2008] Paccani, S.R.; Dal Molin, F.; Benagiano, M.; Ladant, D.; DElios, M.M.; Montecucco, C.; Baldari, C.T. Suppression of T-lymphocyte activation and chemotaxis by the adenylate cyclase toxin of Bordetella pertussis (2008), Infect. Immun., 76, 2822-2832.
[Lai 2008] Lai, N.C.; Tang, T.; Gao, M.H.; Saito, M.; Takahashi, T.; Roth, D.M.; Hammond, H.K. Activation of cardiac adenylyl cyclase expression increases function of the failing ischemic heart in mice (2008), J. Am. Coll. Cardiol., 51, 1490-1497.
[Okumura 2008] Okumura, S.; Tsunematsu, T.; Bai, Y.; Jiao, Q.; Ono, S.; Suzuki, S.; Kurotani, R.; Sato, M.; Minamisawa, S.; Umemura, S.; Ishikawa, Y. Type 5 adenylyl cyclase plays a major role in stabilizing heart rate in response to microgravity induced by parabolic flight (2008), J. Appl. Physiol., 105, 173-179.
[Younes 2008] Younes, A.; Lyashkov, A.E.; Graham, D.; Sheydina, A.; Volkova, M.V.; Mitsak, M.; Vinogradova, T.M.; Lukyanenko, Y.O.; Li, Y.; Ruknudin, A.M.; Boheler, K.R.; van Eyk, J.; Lakatta, E.G. Ca2+-stimulated basal adenylyl cyclase activity localization in membrane lipid microdomains of cardiac sinoatrial nodal pacemaker cells (2008), J. Biol. Chem., 283, 14461-14468.
[Hallows 2009] Hallows, K.R.; Wang, H.; Edinger, R.S.; Butterworth, M.B.; Oyster, N.M.; Li, H.; Buck, J.; Levin, L.R.; Johnson, J.P.; Pastor-Soler, N.M. Regulation of epithelial Na+ transport by soluble adenylyl cyclase in kidney collecting duct cells (2009), J. Biol. Chem., 284, 5774-5783.
[Tovey 2008] Tovey, S.C.; Dedos, S.G.; Taylor, E.J.; Church, J.E.; Taylor, C.W. Selective coupling of type 6 adenylyl cyclase with type 2 IP3 receptors mediates direct sensitization of IP3 receptors by cAMP (2008), J. Cell Biol., 183, 297-311.
[Ramos 2008] Ramos, L.S.; Zippin, J.H.; Kamenetsky, M.; Buck, J.; Levin, L.R. Glucose and GLP-1 stimulate cAMP production via distinct adenylyl cyclases in INS-1E insulinoma cells (2008), J. Gen. Physiol., 132, 329-338.
[Kamanova 2008] Kamanova, J.; Kofronova, O.; Masin, J.; Genth, H.; Vojtova, J.; Linhartova, I.; Benada, O.; Just, I.; Sebo, P. Adenylate cyclase toxin subverts phagocyte function by RhoA inhibition and unproductive ruffling (2008), J. Immunol., 181, 5587-5597.
[Jackson 2009] Jackson, C.R.; Chaurasia, S.S.; Zhou, H.; Haque, R.; Storm, D.R.; Michael Iuvone, P. Essential roles of dopamine D4 receptors and the type 1 adenylyl cyclase in photic control of cyclic AMP in photoreceptor cells (2009), J. Neurochem., 109, 148-157.
[Ueda 2008] Ueda, A.; Wu, C.F. Role of rut adenylyl cyclase in the ensemble regulation of presynaptic terminal excitability: reduced synaptic strength and precision in a Drosophila memory mutant (2008), J. Neurogenet., 23, 185-199.
[Shan 2008] Shan, Q.; Chan, G.C.; Storm, D.R. Type 1 adenylyl cyclase is essential for maintenance of remote contextual fear memory (2008), J. Neurosci., 28, 12864-12867.
[Donati 2008] Donati, R.J.; Dwivedi, Y.; Roberts, R.C.; Conley, R.R.; Pandey, G.N.; Rasenick, M.M. Postmortem brain tissue of depressed suicides reveals increased Gs alpha localization in lipid raft domains where it is less likely to activate adenylyl cyclase (2008), J. Neurosci., 28, 3042-3050.
[Wang 2008] Wang, H.; Wu, L.J.; Zhang, F.; Zhuo, M. Roles of calcium-stimulated adenylyl cyclase and calmodulin-dependent protein kinase IV in the regulation of FMRP by group I metabotropic glutamate receptors (2008), J. Neurosci., 28, 4385-4397.
[Zhang 2008] Zhang, M.; Moon, C.; Chan, G.C.; Yang, L.; Zheng, F.; Conti, A.C.; Muglia, L.; Muglia, L.J.; Storm, D.R.; Wang, H. Ca-stimulated type 8 adenylyl cyclase is required for rapid acquisition of novel spatial information and for working/episodic-like memory (2008), J. Neurosci., 28, 4736-4744.
[Moulder 2008] Moulder, K.L.; Jiang, X.; Chang, C.; Taylor, A.A.; Benz, A.M.; Conti, A.C.; Muglia, L.J.; Mennerick, S. A specific role for Ca2+-dependent adenylyl cyclases in recovery from adaptive presynaptic silencing (2008), J. Neurosci., 28, 5159-5168.
[Iwasato 2008] Iwasato, T.; Inan, M.; Kanki, H.; Erzurumlu, R.S.; Itohara, S.; Crair, M.C. Cortical adenylyl cyclase 1 is required for thalamocortical synapse maturation and aspects of layer IV barrel development (2008), J. Neurosci., 28, 5931-5943.
[Brown 2009] Brown, J.T.; Kant, A.; Mailman, R.B. Rapid, semi-automated, and inexpensive radioimmunoassay of cAMP: Application in GPCR-mediated adenylate cyclase assays (2009), J. Neurosci. Methods, 177, 261-266.
[Davis-Taber 2008] Davis-Taber, R.; Baker, S.; Lehto, S.G.; Zhong, C.; Surowy, C.S.; Faltynek, C.R.; Scott, V.E.; Honore, P. Central pituitary adenylate cyclase 1 receptors modulate nociceptive behaviors in both inflammatory and neuropathic pain states (2008), J. Pain, 9, 449-456.
[Gao 2008b] Gao, J.; Zhang, L.; Wang, Y.; Lu, B.; Cui, H.; Fu, W.; Wang, H.; Yu, Y.; Yu, X. Antiarrhythmic effect of acupuncture pretreatment in rats subjected to simulative global ischemia and reperfusion - involvement of adenylate cyclase, protein kinase a, and L-type ca(2+) channel (2008), J. Physiol. Sci., 58, 389-396.
[Lomovatskaya 2008] Lomovatskaya, L.A.; Romanenko, A.S.; Filinova, N.V. Plant adenylate cyclases (2008), J. Recept. Signal Transduct. Res., 28, 531-542.
[Bailey 2008] Bailey, C.P.; Nicholls, R.E.; Zhang, X.L.; Zhou, Z.Y.; Mueller, W.; Kandel, E.R.; Stanton, P.K. Galpha(i2) inhibition of adenylate cyclase regulates presynaptic activity and unmasks cGMP-dependent long-term depression at Schaffer collateral-CA1 hippocampal synapses (2008), Learn. Mem., 15, 261-270.
[Cheung 2009] Cheung, G.Y.; Kelly, S.M.; Jess, T.J.; Prior, S.; Price, N.C.; Parton, R.; Coote, J.G. Functional and structural studies on different forms of the adenylate cyclase toxin of Bordetella pertussis (2009), Microb. Pathog., 46, 36-42.
[Martin 2009] Martin, A.C.; Willoughby, D.; Ciruela, A.; Ayling, L.J.; Pagano, M.; Wachten, S.; Tengholm, A.; Cooper, D.M. Capacitative Ca2+ entry via Orai1 and STIM1 regulates adenylyl cyclase type 8 (2009), Mol. Pharmacol., 75, 830-842.
[Mostany 2008] Mostany, R.; Diaz, A.; Valdizan, E.M.; Rodriguez-Munoz, M.; Garzon, J.; Hurle, M.A. Supersensitivity to mu-opioid receptor-mediated inhibition of the adenylyl cyclase pathway involves pertussis toxin-resistant Galpha protein subunits (2008), Neuropharmacology, 54, 989-997.
[Dwivedi 2008] Dwivedi, Y.; Pandey, G.N. Adenylyl cyclase-cyclicAMP signaling in mood disorders: Role of the crucial phosphorylating enzyme protein kinase A (2008), Neuropsychiatr. Disease Treat., 4, 161-176.
[Sadana 2009] Sadana, R.; Dessauer, C.W. Physiological roles for G protein-regulated adenylyl cyclase isoforms: insights from knockout and overexpression studies (2009), Neurosignals, 17, 5-22.
[Farrell 2008b] Farrell, J.; Ramos, L.; Tresguerres, M.; Kamenetsky, M.; Levin, L.R.; Buck, J. Somatic soluble adenylyl cyclase isoforms are unaffected in Sacy tm1Lex/Sacy tm1Lex knockout mice (2008), PLoS ONE, 3, e3251.
[Ono 2008] Ono, T.; Cabrita-Santos, L.; Leitao, R.; Bettiol, E.; Purcell, L.A.; Diaz-Pulido, O.; Andrews, L.B.; Tadakuma, T.; Bhanot, P.; Mota, M.M.; Rodriguez, A. Adenylyl cyclase alpha and cAMP signaling mediate Plasmodium sporozoite apical regulated exocytosis and hepatocyte infection (2008), PLoS Pathog., 4, e1000008.
[Koshimizu 2010] Koshimizu, T.A.; Tsuchiya, H.; Tsuda, H.; Fujiwara, Y.; Shibata, K.; Hirasawa, A.; Tsujimoto, G.; Fujimura, A. Inhibition of heat shock protein 90 attenuates adenylate cyclase sensitization after chronic morphine treatment (2010), Biochem. Biophys. Res. Commun., 392, 603-607.
[Mou 2009] Mou, T.C.; Masada, N.; Cooper, D.M.; Sprang, S.R. Structural basis for inhibition of mammalian adenylyl cyclase by calcium (2009), Biochemistry, 48, 3387-3397.
[Bennun 2010] Bennun, A. Characterization of the norepinephrine-activation of adenylate cyclase suggests a role in memory affirmation pathways Overexposure to epinephrine inactivates adenylate cyclase, a causal pathway for stress-pathologies (2010), BioSystems, 100, 87-93.
[Mann 2009] Mann, L.; Heldman, E.; Bersudsky, Y.; Vatner, S.F.; Ishikawa, Y.; Almog, O.; Belmaker, R.H.; Agam, G. Inhibition of specific adenylyl cyclase isoforms by lithium and carbamazepine, but not valproate, may be related to their antidepressant effect (2009), Bipolar. Disord., 11, 885-896.
[Oener 2010] Oener, S.S.; Kaya, A.I.; Onaran, H.O.; Oezcan, G.; Ugur, O. beta2-Adrenoceptor, Gs and adenylate cyclase coupling in purified detergent-resistant, low density membrane fractions (2010), Eur. J. Pharmacol., 630, 42-52.
[Macdougall 2009] Macdougall, D.A.; Wachten, S.; Ciruela, A.; Sinz, A.; Cooper, D.M. Separate elements within a single IQ-like motif in adenylyl cyclase type 8 impart Ca2+/calmodulin binding and autoinhibition (2009), J. Biol. Chem., 284, 15573-15588.
[Goettle 2009] Goettle, M.; Geduhn, J.; Koenig, B.; Gille, A.; Hoecherl, K.; Seifert, R. Characterization of mouse heart adenylyl cyclase (2009), J. Pharmacol. Exp. Ther., 329, 1156-1165.
[Mato 2010] Mato, S.; Vidal, R.; Castro, E.; Diaz, A.; Pazos, A.; Valdizan, E.M. Long-term fluoxetine treatment modulates cannabinoid type 1 receptor-mediated inhibition of adenylyl cyclase in the rat prefrontal cortex through 5-hydroxytryptamine 1A receptor-dependent mechanisms (2010), Mol. Pharmacol., 77, 424-434.
[Rotte 2009] Rotte, C.; Krach, C.; Balfanz, S.; Baumann, A.; Walz, B.; Blenau, W. Molecular characterization and localization of the first tyramine receptor of the American cockroach (Periplaneta americana) (2009), Neuroscience, 162, 1120-1133.
[Hasanuzzaman 2010] Hasanuzzaman, M.; Yoshimura, M. Effects of straight chain alcohols on specific isoforms of adenylyl cyclase (2010), Alcohol. Clin. Exp. Res., 34, 743-749.
[Derkach 2010] Derkach, K.; Shpakov, A.; Uspenskaya, Z.; Yudin, A. Functional characteristics of calcium-sensitive adenylyl cyclase of the infusorian Tetrahymena pyriformis (2010), Cell Tissue Biol., 4, 587-593.
[Fuss 2010] Fuss, N.; Mujagic, S.; Erber, J.; Wachten, S.; Baumann, A. Biochemical properties of heterologously expressed and native adenylyl cyclases from the honeybee brain (Apis mellifera L.) (2010), Insect Biochem. Mol. Biol., 40, 573-580.
[Stierl 2011] Stierl, M.; Stumpf, P.; Udwari, D.; Gueta, R.; Hagedorn, R.; Losi, A.; Gaertner, W.; Petereit, L.; Efetova, M.; Schwarzel, M.; Oertner, T.G.; Nagel, G.; Hegemann, P. Light modulation of cellular cAMP by a small bacterial photoactivated adenylyl cyclase, bPAC, of the soil bacterium Beggiatoa (2011), J. Biol. Chem., 286, 1181-1188.
[Gallagher 2011] Gallagher, D.T.; Kim, S.K.; Robinson, H.; Reddy, P.T. Active-site structure of class IV adenylyl cyclase and transphyletic mechanism (2011), J. Mol. Biol., 405, 787-803.
[Geduhn 2011] Geduhn, J.; Dove, S.; Shen, Y.; Tang, W.J.; Koenig, B.; Seifert, R. Bis-halogen-anthraniloyl-substituted nucleoside 5-triphosphates as potent and selective inhibitors of Bordetella pertussis adenylyl cyclase toxin (2011), J. Pharmacol. Exp. Ther., 336, 104-115.
[Fulcher 2010] Fulcher, N.B.; Holliday, P.M.; Klem, E.; Cann, M.J.; Wolfgang, M.C. The Pseudomonas aeruginosa Chp chemosensory system regulates intracellular cAMP levels by modulating adenylate cyclase activity (2010), Mol. Microbiol., 76, 889-904.
[Gao 2011] Gao, M.H.; Tang, T.; Lai, N.C.; Miyanohara, A.; Guo, T.; Tang, R.; Firth, A.L.; Yuan, J.X.; Hammond, H.K. Beneficial effects of adenylyl cyclase type 6 (AC6) expression persist using a catalytically inactive AC6 mutant (2011), Mol. Pharmacol., 79, 381-388.
[Erdorf 2011] Erdorf, M.; Seifert, R. Pharmacological characterization of adenylyl cyclase isoforms in rabbit kidney membranes (2011), Naunyn Schmiedebergs Arch. Pharmacol., 383, 357-372.
[Penzkofer 2015] Penzkofer, A.; Tanwar, M.; Veetil, S.; Kateriya, S. Photo-dynamics of photoactivated adenylyl cyclase TpPAC from the spirochete bacterium Turneriella parva strain HT (2015), J. Photochem. Photobiol. B, 153, 90-102 .
[Scheib 2018] Scheib, U.; Broser, M.; Constantin, O.M.; Yang, S.; Gao, S.; Mukherjee, S.; Stehfest, K.; Nagel, G.; Gee, C.E.; Hegemann, P5 Rhodopsin-cyclases for photocontrol of cGMP/cAMP and 2.3 A structure of the adenylyl cyclase domain (2018), Nat. Commun., 9, 2046 .